SKIC8
Organism: Homo sapiens

Complexes listed under this subunit:
- SKIC8 x4 [PDB; PDB:3ow8]
- SKIC2, SKIC3, SKIC8 x2, HBS1L [PDB; PDB:9g8r]
- Tup1p/Ssn6p complex: UTY, KDM6B, KDM6A, TLE3, SKIC8 [Compleat; PMID 8943325]
- Sko1p/Cyc8p/Tup1 repressor complex: UTY, KDM6B, KDM6A, CREB5, TLE3, SKIC8 [Compleat; PMID 12086627]
- SKI complex: SKIC2, SKIC3, SKIC8 x2 [CORUM, Compleat, ComplexPortal, PDB; PMID 35120588, 16024656, 14755292; PDB:7qds, PDB:7qdr, PDB:9g8q, PDB:7qdz, PDB:7qdy]